# The Low Affinity Fe2+ Transporter (FeT) Family (TC 9.A.9)

Transporter Classification Database family. Class 9: Incompletely Characterized Transport Systems; subclass 9.A: Recognized transporters of unknown biochemical mechanism. 2 transport systems.

9.A.9.1.1  Low affinity Fe2+ transporter
Example: Fet4p of S. cerevisiae [Yeast]
Substrates: iron(2+), iron(3+)
Protein: FET4 (P40988) - Low-affinity Fe(2+) transport protein - Saccharomyces cerevisiae (strain ATCC 204508 / S288c) (Baker's yeast) - 7 TMS - Membrane / Multi-pass membrane protein
PMIDs: 7929320, 9169872, 14562106, 16847258

9.A.9.1.2  Low affinity iron (Fe2+)/zinc (Zn2+) transporter, Fet4, of 584 aas and 8 TMSs (Ahmad et al. 2022).
Example: Fet4 of Schizosaccharomyces pombe (Fission yeast) [Eukaryota, Fungi, Ascomycota]
Substrates: iron(2+), zinc(2+)
Protein: fet4 (Q9HFE1) - Low-affinity iron/zinc ion transport protein fet4 - Schizosaccharomyces pombe (strain 972 / ATCC 24843) (Fission yeast) - 8 TMS - Golgi apparatus membrane / Multi-pass membrane protein